Olfr147 (MGI:MGI:2660712)
GO-CAM causal activity model. Organism: Mus musculus.

Annotated activities:
- Or8b3 acts causally upstream of or within sensory perception of smell [sequence alignment: PMID 14611657]
- Or8b3 acts causally upstream of or within G protein-coupled receptor signaling pathway [sequence alignment: PMID 14611657]
- Or8b3 has olfactory receptor activity [sequence alignment: PMID 14611657]
Other statements:
- Or8b3 (located in membrane) [sequence alignment: PMID 14611657]